RHEA:44552: 1-hexadecanoyl-sn-glycero-3-phospho-L-serine + H2O = sn-glycero-3-phospho-L-serine + hexadecanoate + H(+)

Left side:
- 1-hexadecanoyl-sn-glycero-3-phospho-L-serine [1-palmitoyl-sn-glycero-3-phosphoserine(1−)]: CHEBI:75020; formula C22H43NO9P, charge -1; SMILES CCCCCCCCCCCCCCCC(=O)OC[C@@H](O)COP(=O)([O-])OC[C@H]([NH3+])C(=O)[O-]
- H2O [water]: CHEBI:15377; formula H2O, charge 0; SMILES O
Right side:
- sn-glycero-3-phospho-L-serine [sn-glycero-3-phosphoserine(1−)]: CHEBI:64765; formula C6H13NO8P, charge -1; SMILES [NH3+][C@@H](COP(=O)([O-])OC[C@H](O)CO)C(=O)[O-]
- hexadecanoate: CHEBI:7896; formula C16H31O2, charge -1; SMILES CCCCCCCCCCCCCCCC(=O)[O-]
- H(+) [hydron]: CHEBI:15378; formula H, charge 1; SMILES [H+]
Reaction SMILES (left to right): CCCCCCCCCCCCCCCC(=O)OC[C@@H](O)COP(=O)([O-])OC[C@H]([NH3+])C(=O)[O-].[H]O[H]>>[NH3+][C@@H](COP(=O)([O-])OC[C@H](O)CO)C(=O)[O-].CCCCCCCCCCCCCCCC(=O)[O-].[H+]
Status: approved, chemically balanced.
Specific form of: a 1-acyl-sn-glycero-3-phospho-L-serine + H2O = sn-glycero-3-phospho-L-serine + a fatty acid + H(+) (RHEA:32979)

Enzymes curated in Swiss-Prot (12 proteins, 9 organisms):
- Homo sapiens (Human): LYPLA2, Acyl-protein thioesterase 2 (O95372; physiological direction left-to-right; experimental; PMID:25301951); ABHD12, Lysophosphatidylserine lipase ABHD12 (Q8N2K0; physiological direction left-to-right; experimental; PMID:30237167, PMID:33571455)
- Mus musculus (Mouse): Abhd12, Lysophosphatidylserine lipase ABHD12 (Q99LR1; physiological direction left-to-right; experimental; PMID:23297193, PMID:33571455); Lypla2, Acyl-protein thioesterase 2 (Q9WTL7; physiological direction left-to-right; by similarity)
- Saccharomyces cerevisiae (strain ATCC 204508 / S288c) (Baker's yeast): PLB2, Lysophospholipase 2 (Q03674; physiological direction left-to-right; experimental; PMID:10231538)
- Bos taurus (Bovine): ABHD12, Lysophosphatidylserine lipase ABHD12 (Q08DW9; by similarity)
- Danio rerio (Zebrafish) (Brachydanio rerio): abhd12, Lysophosphatidylserine lipase ABHD12 (Q08C93; by similarity)
- Gallus gallus (Chicken): ABHD12, Lysophosphatidylserine lipase ABHD12 (Q5ZIN0; by similarity)
- Macaca fascicularis (Crab-eating macaque) (Cynomolgus monkey): ABHD12, Lysophosphatidylserine lipase ABHD12 (Q4R766; by similarity)
- Rattus norvegicus (Rat): Abhd12, Lysophosphatidylserine lipase ABHD12 (Q6AYT7; by similarity); Lypla2, Acyl-protein thioesterase 2 (Q9QYL8; physiological direction left-to-right; by similarity)
- Xenopus tropicalis (Western clawed frog) (Silurana tropicalis): abhd12, Lysophosphatidylserine lipase ABHD12 (B4F753; by similarity)

Literature: PMID:25301951, PMID:10231538, PMID:30237167, PMID:23297193, PMID:33571455
